Reaction: Na(+) [side 1] + chloride [side 1] + L-tryptophan [side 1] = Na(+) [side 2] + chloride [side 2] + L-tryptophan [side 2]
Mass and charge balanced. Transport between compartments.
Compounds:
- Na(+) (MNXM27; chebi:29101), Na, charge 1, SMILES [Na+]
- chloride (MNXM735978; chebi:17996), Cl, charge -1, SMILES [Cl-]
- L-tryptophan (MNXM741553; chebi:57912), C11H12N2O2, charge 0, SMILES [NH3+][C@@H](CC1=CNC2=C1C=CC=C2)C(=O)[O-]

The same reaction in each source database:
- BiGG: Chloride [cytosol] + Sodium [cytosol] + L-Tryptophan [cytosol] = Chloride [extracellular] + Sodium [extracellular] + L-Tryptophan [extracellular]
- VMH: Sodium [extracellular] + Chloride [extracellular] + L-tryptophan [extracellular] => Sodium [cytosol] + Chloride [cytosol] + L-tryptophan [cytosol]

Names: Tyrptophan Transport by B0At3

Source identifiers: BiGG TRPB0AT3tc, VMH TRPB0AT3tc
MetaNetX MNXR163048
